Ortholog: WD repeat-containing protein 20
KEGG ortholog K24741
Symbol: WDR20

Functional classification:
- KEGG Orthology (KO) > Brite Hierarchies > Protein families: signaling and cellular processes > Domain-containing proteins not elsewhere classified
- Domain-containing proteins not elsewhere classified > Other domain-containing proteins > WD40 repeat (WDR) domain-containing proteins

Genes in model organisms:
- Homo sapiens (human): WDR20
- Mus musculus (house mouse): Wdr20rt
- Drosophila melanogaster (fruit fly): CG6420
- Caenorhabditis elegans (nematode): wdr-20
- Arabidopsis thaliana (thale cress): AT2G37160, AT3G53390
- Rattus norvegicus (rat): Wdr20
- Danio rerio (zebrafish): wdr20b, wdr20a
- Oryza sativa japonica (Japanese rice): 4349922, 4351637

References:
- Kee Y et al. WDR20 regulates activity of the USP12 x UAF1 deubiquitinating enzyme complex. J Biol Chem 285:11252-7 (2010) doi:10.1074/jbc.M109.095141
